MNXR170580: reaction in the MetaNetX namespace

Reaction: (9Z)-octadecenoate + H(+) + (R,R)-2-(9Z-octadecenoyl)-sn-glycero-3-phospho-(3'-sn-glycerol) = (R,R)-2-(9Z-octadecenoyl)-sn-glycero-3-phospho-(2'-(9Z-octadecenoyl)-3'-sn-glycerol) + H2O
Mass and charge balanced.

The same reaction in each source database:
- Rhea 55804: (R,R)-2-(9Z-octadecenoyl)-sn-glycero-3-phospho-(2'-(9Z-octadecenoyl)-3'-sn-glycerol) + H2O = (R,R)-2-(9Z-octadecenoyl)-sn-glycero-3-phospho-(3'-sn-glycerol) + (9Z)-octadecenoate + H(+)
